Pathway figure: Vitamin E TPGS 1000 Induces Apoptosis in the K562 Cell Line: Implications for Chronic Myeloid Leukemia
Paper: Vitamin E TPGS 1000 Induces Apoptosis in the K562 Cell Line: Implications for Chronic Myeloid Leukemia. Jazmin Calvo-Alvarez, et al. Oxid Med Cell Longev. 2021;2021:5580288. PMC8211508, F9

Caption: Proposed model of minimal completeness of cell death signaling induced by TPGS as a mechanistic explanation of CML cell demise. The TPGS (step 1) triggers a cell death subroutine in K562, a well-established model of CML. Once TPGS enters the cell, it is metabolically processed by cytoplasmic esterases and converted into alpha-tocopherol acetate (α-TOS, s2). This compound targets mitochondrial complex I or II (s3), resulting in an over generation of ROS-H2O2 (s4). The signaling molecule H2O2 either oxidized the oxidative sensor protein DJ-1-Cys106-SH into DJ-1-SO3 (s5) or indirectly activated prodeath kinases (ASK-1 (s6) and MKK4 (s7)) and JNK (s8), which in turn activate c-JUN (s9). This transcription factor transcribes proapoptotic PUMA (s10), contributing to the permeabilization of the outer mitochondrial membrane (s11). Mitochondrial damage allows the release of apoptogenic proteins such as cytochrome c and ATP, which are responsible for the formation of an apoptosome complex (s12) and activation of caspase-3 protease (s13). This protease in turn activates the endonucleases DFF40/CAD, by cutting the nuclease's inhibitor DFF45/ICAD. Finally, DFF40/CAD causes nuclear chromatin fragmentation (s14), typical of apoptosis. Remarkably, the antioxidant N-acetylcysteine (NAC, red stop signs in s4), the specific JNK inhibitor SP600125 (red stop sign in s8), and the specific caspase-3 inhibitor NSCI (red stop sign in s13) block TPGS-induced apoptosis in K562 ratifying the involvement of OS signaling and caspase-3 as end-executor protein in the apoptotic pathway in this leukemia cell line. The TPGS-induced cell death mechanism provides the basis for an oxidative therapy strategy to combat leukemia.
